SynGO synapse annotation of Lsamp
GO-CAM causal activity model. Organism: Rattus norvegicus.
Rationale: Figures 11 and 12 show localization at pre- and post-synaptic membranes using immunogold labeling of adult and developing brain. Note that authors refer to limbic system-associated membrane protein as "LAMP" (current gene symbol is "LSAMP"). "lmmunocytochemical analysis at the ultra-structural level reveals that LAMP immunoreactivity is exhibited by neurons in a stereotyped pattern throughout limbic system areas. Glial cells are not immunoreactive. In the adult, LAMP-immunoreactive membrane patches are present exclusively postsynaptically on neuronal somata and dendrites. Myelinated and unmyelinated axons are not stained in any brain region examined. Analysis of LAMP expression in the developing CNS during synaptogenesis demonstrates that LAMP is located on growing axons and both pre- and postsynaptically at forming terminal complexes." Annotated as "anchored component of ... membrane" based on GPI anchor. Source: "All members of this subfamily contain three Ig-like domains that share a high degree of homology and are anchored to the plasma membrane by a glycosylphosphatidylinositol moiety" (GPI anchor) (PMID:12373100).. Experimental description: "Female Sprague-Dawley albino rats (Holtzman Farm, Madison, WI), housed in a 12-hr light-dark cycle with free access to food and water, were used for the biochemical and anatomical studies." A monoclonal antibody was used, but validation thereof does not make clear exactly which sequence is targeted. Uniprot lists both rat LSAMP isoforms at 37 and 39kDa MW, while authors show blots with 64~68kDa bands (perhaps a homodimer?)
Gene products: Lsamp

Annotated activities:
1. activity of Lsamp [PMID 1688937]
   occurs in: postsynaptic membrane (part of amygdala) [PMID 1688937]